MNXR119689: reaction in the MetaNetX namespace

Reaction: a holo-[2,3-dihydroxybenzoyl-carrier protein] (MNXM147417) + an N-(2,3-dihydroxybenzoyl)-seryl-[EntF L-seryl-carrier protein] (MNXM147975) + H(+) (MNXM1) = a 2,3-dihydroxybenzoyl-[2,3-dihydroxybenzoyl-carrier protein] (MNXM147916) + O-[S-(L-seryl)pantetheine-4'-phosphoryl]-L-serine residue (MNXM148018)
Mass and charge balanced.
Compounds:
- a holo-[2,3-dihydroxybenzoyl-carrier protein] (MNXM147417; metacycM:Holo-EntB), C14H25N3O8PS*2, charge -1, SMILES [*]N[C@@H](COP(=O)([O-])OCC(C)(C)[C@@H](O)C(=O)NCCC(=O)NCCS)C([*])=O
- an N-(2,3-dihydroxybenzoyl)-seryl-[EntF L-seryl-carrier protein] (MNXM147975; metacycM:DHB-Seryl-EntF), C24H34N4O13PS*2, charge -1, SMILES [*]N[C@@H](COP(=O)([O-])OCC(C)(C)[C@@H](O)C(=O)NCCC(=O)NCCSC(=O)[C@H](CO)NC(=O)C1=CC=CC(O)=C1O)C([*])=O
- H(+) (MNXM1; mnx:PROTON), H, charge 1, SMILES [H+]
- a 2,3-dihydroxybenzoyl-[2,3-dihydroxybenzoyl-carrier protein] (MNXM147916; metacycM:23DHB-EntB), C21H29N3O11PS*2, charge -1, SMILES [*]N[C@@H](COP(=O)([O-])OCC(C)(C)[C@@H](O)C(=O)NCCC(=O)NCCSC(=O)C1=CC=CC(O)=C1O)C([*])=O
- O-[S-(L-seryl)pantetheine-4'-phosphoryl]-L-serine residue (MNXM148018; chebi:144955), C17H31N4O10PS*2, charge 0, SMILES [*]N[C@@H](COP(=O)([O-])OCC(C)(C)[C@@H](O)C(=O)NCCC(=O)NCCSC(=O)[C@@H]([NH3+])CO)C([*])=O

The same reaction in each source database:
- MetaCyc RXN-15891: a 2,3-dihydroxybenzoyl-[2,3-dihydroxybenzoyl-carrier protein] + a seryl-[EntF L-seryl-carrier protein] => a holo-[2,3-dihydroxybenzoyl-carrier protein] + an N-(2,3-dihydroxybenzoyl)-seryl-[EntF L-seryl-carrier protein] + H+
